Phosphatidylinositol 4,5-bisphosphate 5-phosphatase A (Phosphatidylinositol 4,5-bisphosphate 5-phosphatase INP51, INP51, UniProt P40559)

Organism: Saccharomyces cerevisiae S288C
EC: 3.1.3.36

Function
Controls the cellular levels and subcellular distribution of phosphatidylinositol 4,5-bisphosphate (PtdIns(4,5)P2). Does not utilize phosphatidylinositol 3,5-bisphosphate (PtdIns(3,5)P2), nor phosphatidylinositol 3-phosphate (PtdIns(3)P) and phosphatidylinositol 4-phosphate (PtdIns(4)P). Plays an essential role in a TGN (trans Golgi network)-to-early endosome pathway. Involved in endocytosis and acts as a negative regulator of the Slm pathway which modulates polarized actin assembly and growth.

Reactions catalysed
Inositol 1,3,4,5-tetraphosphate + Water => Inositol 1,3,4-trisphosphate + Phosphate
Inositol 1,4,5-trisphosphate + Water => 1D-Myo-inositol 1,4-bisphosphate + Phosphate
Inositol 1,3,4,5-tetraphosphate + Water => 1D-Myo-inositol 1,4-bisphosphate + Phosphate